Causal activity model. Organism: Mus musculus.

1. activity of Col6a1 [mutant phenotype: PMID 22343710]
   occurs in: heart [PMID 22343710]
   is causally upstream of or within tissue remodeling [mutant phenotype: PMID 22343710]
2. activity of Col6a1 [mutant phenotype: PMID 22343710]
   occurs in: heart [PMID 22343710]
   is causally upstream of or within response to wounding [mutant phenotype: PMID 22343710]
3. activity of Col6a1 [mutant phenotype: PMID 22343710]
   occurs in: heart [PMID 22343710]
   is causally upstream of or within response to decreased oxygen levels [mutant phenotype: PMID 22343710]
4. activity of Col6a1 [mutant phenotype: PMID 22343710]
   occurs in: heart [PMID 22343710]
   is causally upstream of or within apoptotic process [mutant phenotype: PMID 22343710]
5. activity of Col6a1 [mutant phenotype: PMID 22343710]
   occurs in: heart [PMID 22343710]
   is causally upstream of or within collagen metabolic process [mutant phenotype: PMID 22343710]
6. activity of Col6a1 [mutant phenotype: PMID 22343710]
   is causally upstream of or within heart development [mutant phenotype: PMID 22343710]

Gene products: Col6a1

Model: Col6a1 mouse PMID:22343710